Muc2 (MGI:MGI:1339364)
GO-CAM causal activity model. Organism: Mus musculus.

Annotated activities:
- Muc2 acts causally upstream of or within apoptotic process [mutant phenotype: PMID 11872843]
- Muc2 acts causally upstream of or within positive regulation of apoptotic process [mutant phenotype: PMID 11872843]
- Muc2 acts causally upstream of or within epithelial cell development (results in development of goblet cell) [mutant phenotype: PMID 11872843]
- Muc2 acts causally upstream of or within negative regulation of cell population proliferation [mutant phenotype: PMID 11872843]
- Muc2 acts causally upstream of or within negative regulation of cell migration [mutant phenotype: PMID 11872843]
- Muc2 has protein binding; input Fcgbp; occurs in intestine mucosa [physical interaction: PMID 19411636]
Other statements:
- Muc2 (located in extracellular matrix (part of intestine mucosa)) [direct assay: PMID 19411636]
- Muc2 (located in extracellular matrix) [direct assay: PMID 11352827]